bisphenol S
Danio rerio, Comparative Toxicogenomics Database, MeSH C543008

Bisphenol S results in decreased expression of mRNA:
- abcf2a, acsl4b, adam8a, adamts8a, adgrb1b, ago3b, ahnak, alas2, ankrd22, anxa2a, anxa5b, apoea, b4galt1, bcl10, btg2, bzw1b, c7b, calml4a, ccn1, cd44a, cdh1, ces2a, chst6, cldn7b, cldnb, cnn2, col2a1a, col9a3, creb3l1, csrnp1a, dhrs13a.1, dsc2l, dusp1, dusp5, egr4, eif4a1a, elovl1a, emx3, epgn, epha2a, esrrd, fkbp5, flna, fosaa, fosab, fosl2, frmd4bb, gale, galnt6, higd1a, homeza, hsd11b2, hsh2d, hsp70.3, hsp70l, ifngr1, ikbkb, il1b, inavab, inhbaa, inka2, irg1l, irs2a, irs2b, itga6b, itgb4, jac9, jdp2b, junba, junbb, kbtbd11, kcnk1a, kdm6ba, klf13, klf2a, klf3, klf4, klf5l, krt1-19e, ldlrb, lmna, loxl2a, lye, mafbb, mafk, mapk14a, mfsd2ab, mmp13a.1, mmp9, mst1ra, mthfd1l, myh6, mylipb, myo1f, nfil3-5, nfil3-6, nfkbiab, niban2a, noxo1a, npas4a, npc1, nr4a3, nuak1a, odc1, pdk2b, peds1b, perp, pfkfb4b, pgp, pik3cb, pik3r3a, pitpnaa, pkp2, pkp3a, pla2g4aa, plek2, plekhn1, pnp5a, polr2m, prelid3b, prickle1a, prkcdb, prkchb, ptgs2b, rab11al, rcan1a, rdh10b, rgl3a, rgs2, ripk4, rnf19b, s100a10b, s100a11, scpp8, sgk2b, sgms2b, mnmip1, slc16a3b, slc16a6b, slc16a9a, slc20a1b, slc25a25a, slc25a25b, slc25a33, slc2a1b, slc38a5a, slc4a1a, slc7a3a, slc7a3b, smtnl2 (PMID 30265984)
- snrkb, sptlc2b, srgn, stard14, stat1b, stat3, tcap, timp2b, tnfrsf1a, tnfrsfa, trib1, tspan34b, tuft1a, usp2b, wbp1lb, wee1, xiap, zfand5a (PMID 30265984)
- dre-mir-27e, dre-mir-30c, dre-mir-727, mir10d, mir122, mir153b, mir192, dre-mir-19a, mir19c, mir19d, mir2188, mir223, mir34c, mir363, dre-mir-451a, mir454b, mir499a, mir92b, mirlet7j (PMID 29180064)
- cat, ifnphi1, mxa, rag1, rag2, sod1, sod2, ticam1, tlr2, tlr3, tnfa (PMID 28806546)
- g6pc1a.1, gcga, gcgb, gys1, ins, pck2, pklr, pkmb, pygl (PMID 28946120)
- cyp17a1, dnmt1, dnmt3ab, dnmt3bb.1, dnmt3bb.3, hsd3b2, spata17, spata4 (PMID 35595038)
- arih1l, basp1, cand2, dsg2.1, ftr84, rhobtb1, znf750 (PMID 34358928)
- dio2, opn1lw1, opn1lw2, opn1mw1, opn1mw2, opn1mw3, opn1sw2 (PMID 36574878)
- elavl3, gap43, gfap, mbpa, syn2a, tuba1b (PMID 30447611)
- cyp11c1, hsd20b2, nr3c2, pomca (PMID 32044495)
- gria3a, grin1a, grm5a, mapk3 (PMID 32045791)
- apoa4b.1, lpla, srebf1 (PMID 30660906)
- cxcl18b, eps8l1a, prkchb (PMID 30826544)
- esr2b, gpx1a (PMID 34299453)
- bcl2a (PMID 28892180)
- chrna1 (PMID 36805134)
- dnmt3ba (PMID 33471154)
- gabra2a (PMID 34808222)

Bisphenol S results in increased expression of mRNA:
- amn1, bfsp2, capn3a, cryaa, cryba1b, cryba1l1, cryba1l2, cryba2a, cryba2b, cryba4, crybb1, crybb1l1, crybb1l2, crybgx, crygm2d10, crygm2d11, crygm2d12, crygm2d13, crygm2d14, crygm2d15, crygm2d16, crygm2d18, crygm2d19, crygm2d4, crygm2d5, crygm2d6, crygm2d8, crygm2d9, crygm5, crygmx, crygmxl2, crygn1, crygn2, fam43a, foxq1b, grifin, gsto2, id1, itln3, lctlb, lgsn, lim2.1, lim2.3, lim2.4, mipa, nr0b2a, tgm1l3, txna (PMID 30265984)
- atp6v1c1b, ccdc32, chaf1b, gstt1b, herc56.3, herc56.4, kpna7, ogfod2, pdha1b, plbd1b, ranbp10, tnxbb, trim62.2, trip13 (PMID 34358928)
- agpat4, apoa1a, apobb.1, apoeb, dgat2, fabp1b.1, fabp2, fabp4a, fasn, mttp, npy, pparg, rxrba (PMID 30660906)
- ccl34a.4, ifng1, il10, il11a, il12a, il1b, il6, nkap, nos2a, tnfa (PMID 29195089)
- kcnab1a, kcnh4a, kcnj6, kctd12b, kctd13, kctd4, ryr2a, ryr3, scn4bb (PMID 36805134)
- CRH, hhex, tpo, tshba, tshr, ttr, ugt1ab (PMID 30639807)
- gria1a, gria1b, grin1b, grm1b, mapk1, npas4a, wnt3 (PMID 32045791)
- gad1b, grin1a, slc12a5a, slc12a5b, slc17a7a, slc32a1 (PMID 34808222)
- gcgra, gcgrb, gck, gys2, hk1, pck1 (PMID 28946120)
- esr1, fshb, gnrh3, kiss1, lhb (PMID 26653335)
- gnrhr1, gnrhr2, gnrhr4, hsd17b3, tet1 (PMID 35595038)
- mir133b, dre-mir-184-1, mir193b, dre-mir-205, mir2192 (PMID 29180064)
- dnmt3aa, dnmt3bb.1, pdx1, ptf1a (PMID 33471154)
- crhr2, hmgcrb, nr3c1 (PMID 32044495)
- cyp19a1a, kiss1ra, kiss2 (PMID 30893755)
- ebi3, prkcdb, tgm1 (PMID 30826544)
- lyz, mmp13a.1, mmp9 (PMID 28806546)
- opn1lw1, opn1mw1, rho (PMID 28892180)
- cat, gpx1a (PMID 36497860)
- dio3b, thraa (PMID 36574878)
- esr2a, esr2b (PMID 28407500)
- cyp19a1b (PMID 27047331)
- tg (PMID 30006815)
- thrb (PMID 29763311)

Bisphenol S affects the expression of mRNA:
- ar, cyp19a1a, dnmt3aa, esr1, fshb, gnrh2, gnrh3, hsd17b3, lhb, star, tet3 (PMID 35595038)
- dnmt1, dnmt3ab, dnmt3bb.2, dnmt3bb.3, foxa2, ins, isl1a (PMID 33471154)
- arr3a, grk1b, opn1sw1, pde6a, pde6ha, rho (PMID 36574878)
- crhb, crhbp, cyp11a1.1, cyp17a1, hsd3b2, mc2r (PMID 32044495)
- cyp2x12, gprc5ba, rab5b, ttc39c, ubac1, ube2l3a (PMID 34358928)
- gabra1, oxt, slc12a2, slc6a1a (PMID 34808222)
- bdnf, grm5b (PMID 32045791)
- fabp10a, pparab (PMID 30660906)
- sod1 (PMID 36497860)
- tpo (PMID 30006815)

Bisphenol S results in increased expression of protein:
- MEF2, myh7 (PMID 36822074)
- cat (PMID 29195089)
- oxt (PMID 34808222)
- thrb (PMID 36574878)

Bisphenol S results in increased activity of protein:
- cat (PMID 30447611)
- dio2 (PMID 36574878)
- lyz (PMID 28806546)

Bisphenol S binds to protein:
- esr1, esr2a, esr2b (PMID 29397701)

Bisphenol S results in decreased expression of protein:
- gap43 (PMID 30447611)
- ins (PMID 28946120)

Bisphenol S affects the phosphorylation of protein:
- mapk1, mapk3 (PMID 32045791)

Bisphenol S results in decreased activity of protein:
- esr1 (PMID 36195136)

Bisphenol S analog results in increased expression of mRNA:
- thrb (PMID 29763311)

Interactions in context:
- bisphenol S inhibits the reaction [[6-fluorotestosterone co-treated with Norgestrel] binds to and results in increased activity of AR protein] (PMID 33049310)
- Triiodothyronine affects the reaction [bisphenol S affects the expression of ARR3A mRNA] (PMID 36574878)
- [Pam(3)CSK(4) peptide co-treated with bisphenol S] results in decreased expression of CAT mRNA (PMID 28806546)
- [Poly I-C co-treated with bisphenol S] results in decreased expression of CAT mRNA (PMID 28806546)
- [Triiodothyronine co-treated with bisphenol S] results in decreased expression of DIO2 mRNA (PMID 36574878)
- [Triiodothyronine co-treated with bisphenol S] results in increased expression of DIO3B mRNA (PMID 36574878)
- bisphenol S binds to and results in increased activity of ESR1 protein (PMID 33049310)
- Fadrozole inhibits the reaction [bisphenol S results in increased expression of ESR1 mRNA] (PMID 26653335)
- bisphenol S binds to and results in increased activity of ESR2A protein (PMID 33049310)
- bisphenol S binds to and results in increased activity of ESR2B protein (PMID 33049310)
- Fulvestrant inhibits the reaction [bisphenol S results in increased expression of FSHB mRNA] (PMID 26653335)
- Fadrozole inhibits the reaction [bisphenol S results in increased expression of GNRH3 mRNA] (PMID 26653335)
- Fulvestrant inhibits the reaction [bisphenol S results in increased expression of GNRH3 mRNA] (PMID 26653335)
- pyrrolidine dithiocarbamic acid inhibits the reaction [bisphenol S results in increased expression of IFNG1 mRNA] (PMID 29195089)
- [Pam(3)CSK(4) peptide co-treated with bisphenol S] results in decreased expression of IFNPHI1 mRNA (PMID 28806546)
- [Poly I-C co-treated with bisphenol S] results in decreased expression of IFNPHI1 mRNA (PMID 28806546)
- Fulvestrant inhibits the reaction [bisphenol S results in increased expression of IL1B mRNA] (PMID 29195089)
- pyrrolidine dithiocarbamic acid inhibits the reaction [bisphenol S results in increased expression of IL1B mRNA] (PMID 29195089)
- Fulvestrant inhibits the reaction [bisphenol S results in increased expression of IL6 mRNA] (PMID 29195089)
- Amiodarone inhibits the reaction [bisphenol S results in increased expression of KISS1R mRNA] (PMID 26653335)
- Fadrozole inhibits the reaction [bisphenol S results in increased expression of KISS1R mRNA] (PMID 26653335)
- Amiodarone inhibits the reaction [bisphenol S results in increased expression of LHB mRNA] (PMID 26653335)
- Fadrozole inhibits the reaction [bisphenol S results in increased expression of LHB mRNA] (PMID 26653335)
- [bisphenol S co-treated with Pam(3)CSK(4) peptide] results in increased activity of LYZ protein (PMID 28806546)
- [Pam(3)CSK(4) peptide co-treated with bisphenol S] results in increased expression of LYZ mRNA (PMID 28806546)
- [Poly I-C co-treated with bisphenol S] results in increased expression of LYZ mRNA (PMID 28806546)
- [Pam(3)CSK(4) peptide co-treated with bisphenol S] results in increased expression of MMP13A mRNA (PMID 28806546)
- [Poly I-C co-treated with bisphenol S] results in increased expression of MMP13A mRNA (PMID 28806546)
- [Pam(3)CSK(4) peptide co-treated with bisphenol S] results in increased expression of MMP9 mRNA (PMID 28806546)
- [Poly I-C co-treated with bisphenol S] results in increased expression of MMP9 mRNA (PMID 28806546)
- [Pam(3)CSK(4) peptide co-treated with bisphenol S] results in decreased expression of MXA mRNA (PMID 28806546)
- [Poly I-C co-treated with bisphenol S] results in decreased expression of MXA mRNA (PMID 28806546)
- Triiodothyronine inhibits the reaction [bisphenol S results in decreased expression of OPN1LW1 mRNA] (PMID 36574878)
- Triiodothyronine inhibits the reaction [bisphenol S results in decreased expression of OPN1MW2 mRNA] (PMID 36574878)
- Triiodothyronine affects the reaction [bisphenol S affects the expression of OPN1SW1 mRNA] (PMID 36574878)
- [Triiodothyronine co-treated with bisphenol S] results in decreased expression of OPN1SW2 mRNA (PMID 36574878)
- Triiodothyronine affects the reaction [bisphenol S affects the expression of PDE6HA mRNA] (PMID 36574878)
- [Pam(3)CSK(4) peptide co-treated with bisphenol S] results in decreased expression of RAG1 mRNA (PMID 28806546)
- [Poly I-C co-treated with bisphenol S] results in decreased expression of RAG1 mRNA (PMID 28806546)
- [Pam(3)CSK(4) peptide co-treated with bisphenol S] results in decreased expression of RAG2 mRNA (PMID 28806546)
- [Poly I-C co-treated with bisphenol S] results in decreased expression of RAG2 mRNA (PMID 28806546)
- [Pam(3)CSK(4) peptide co-treated with bisphenol S] results in decreased expression of SOD1 mRNA (PMID 28806546)
- [Poly I-C co-treated with bisphenol S] results in decreased expression of SOD1 mRNA (PMID 28806546)
- [Pam(3)CSK(4) peptide co-treated with bisphenol S] results in decreased expression of SOD2 mRNA (PMID 28806546)
- [Poly I-C co-treated with bisphenol S] results in decreased expression of SOD2 mRNA (PMID 28806546)
- [Triiodothyronine co-treated with bisphenol S] results in increased expression of THRAA mRNA (PMID 36574878)
- bisphenol S analog inhibits the reaction [Triiodothyronine binds to THRB protein] (PMID 29409039)
- bisphenol S binds to and results in decreased activity of THRB protein (PMID 33049310)
- bisphenol S inhibits the reaction [Triiodothyronine binds to THRB protein] (PMID 29409039)
- [Pam(3)CSK(4) peptide co-treated with bisphenol S] results in decreased expression of TICAM1 mRNA (PMID 28806546)
- [Poly I-C co-treated with bisphenol S] results in decreased expression of TICAM1 mRNA (PMID 28806546)
- [bisphenol S co-treated with Pam(3)CSK(4) peptide] results in decreased expression of TLR2 mRNA (PMID 28806546)
- [bisphenol S co-treated with Poly I-C] results in decreased expression of TLR2 mRNA (PMID 28806546)
- [Pam(3)CSK(4) peptide co-treated with bisphenol S] results in decreased expression of TLR3 mRNA (PMID 28806546)
- [Poly I-C co-treated with bisphenol S] results in decreased expression of TLR3 mRNA (PMID 28806546)
- Fulvestrant inhibits the reaction [bisphenol S results in increased expression of TNFA mRNA] (PMID 29195089)
- [Pam(3)CSK(4) peptide co-treated with bisphenol S] results in decreased expression of TNFA mRNA (PMID 28806546)
- [Poly I-C co-treated with bisphenol S] results in decreased expression of TNFA mRNA (PMID 28806546)
- pyrrolidine dithiocarbamic acid inhibits the reaction [bisphenol S results in increased expression of TNFA mRNA] (PMID 29195089)

Effects on cell and tissue processes:
- bisphenol S affects amino acid metabolic process, in Tissues (PMID 36152365)
- [bisphenol S affects amino acid metabolic process] which affects the abundance of Leucine, in Tissues (PMID 36152365)
- [bisphenol S affects amino acid metabolic process] which affects the abundance of Phenylalanine, in Tissues (PMID 36152365)
- bisphenol S results in decreased apoptotic process, in Embryo, Nonmammalian, Retinal Ganglion Cells (PMID 28892180)
- bisphenol S results in increased apoptotic process, in Embryo, Nonmammalian (PMID 30447611)
- bisphenol S affects C-5 methylation of cytosine, in Gonads (PMID 35595038)
- bisphenol S results in decreased cAMP-dependent protein kinase activity, in Muscles (PMID 36822074)
- bisphenol S affects carbohydrate metabolic process, in Tissues (PMID 36152365)
- [bisphenol S affects carbohydrate metabolic process] which affects the abundance of Arabinose, in Tissues (PMID 36152365)
- [bisphenol S affects carbohydrate metabolic process] which affects the abundance of D-altrose, in Tissues (PMID 36152365)
- [bisphenol S affects carbohydrate metabolic process] which affects the abundance of L-talo-gamma-lactone, in Tissues (PMID 36152365)
- [bisphenol S affects carbohydrate metabolic process] which affects the abundance of Maltose, in Tissues (PMID 36152365)
- [bisphenol S affects carbohydrate metabolic process] which affects the abundance of Sucrose, in Tissues (PMID 36152365)
- bisphenol S results in increased cell death, in Hair, Cells (PMID 25556122)
- bisphenol S results in increased cell death, in Liver, Cell Line (PMID 31442592)
- bisphenol S affects cell redox homeostasis, in Embryo, Nonmammalian (PMID 29195089)
- [bisphenol S affects cell redox homeostasis] which results in increased abundance of Antioxidants, in Embryo, Nonmammalian (PMID 29195089)
- bisphenol S results in increased detection of oxidative stress, in Embryo, Nonmammalian (PMID 30447611)
- [bisphenol S results in increased detection of oxidative stress] which affects superoxide dismutase activity, in Embryo, Nonmammalian (PMID 30447611)
- [bisphenol S results in increased detection of oxidative stress] which results in increased activity of CAT protein, in Embryo, Nonmammalian (PMID 30447611)
- bisphenol S results in increased DNA-binding transcription factor activity, in Heart (PMID 36195136)
- bisphenol S affects embryo development, in Embryo, Nonmammalian (PMID 36805134)
- bisphenol S affects embryo development, in Embryo, Nonmammalian, Tail (PMID 36805134)
- bisphenol S affects embryo development, in Embryo, Nonmammalian, Spine (PMID 36805134)
- [bisphenol S affects embryo development] which affects embryonic body morphogenesis, in Embryo, Nonmammalian, Body Regions (PMID 36805134)
- bisphenol S affects embryonic body morphogenesis, in Embryo, Nonmammalian, Body Regions (PMID 36805134)
- [bisphenol S results in decreased memory] which results in decreased exploration behavior (PMID 34808222)
- Fulvestrant inhibits the reaction [[bisphenol S results in decreased memory] which results in decreased exploration behavior] (PMID 34808222)
- bisphenol S affects eye development, in Embryo, Nonmammalian, Eye (PMID 36574878)
- bisphenol S results in increased fertilization, in Germ Cells (PMID 35595038)
- bisphenol S results in increased glucocorticoid metabolic process, in Tissues (PMID 32044495)
- [bisphenol S results in increased glucocorticoid metabolic process] which results in increased abundance of Hydrocortisone, in Tissues (PMID 32044495)
- bisphenol S results in increased gluconeogenesis, in Liver (PMID 28946120)
- [bisphenol S affects glucose homeostasis] which results in increased abundance of Glucose, in Embryo, Nonmammalian (PMID 33471154)
- bisphenol S affects glutathione metabolic process, in Tissues (PMID 36497860)
- [bisphenol S affects glutathione metabolic process] which results in increased abundance of Glutathione, in Tissues (PMID 36497860)
- bisphenol S results in increased glutathione peroxidase activity, in Tissues (PMID 36497860)
- bisphenol S affects glycogen biosynthetic process, in Liver (PMID 28946120)
- bisphenol S results in decreased glycogen biosynthetic process, in Muscles (PMID 28946120)
- bisphenol S results in increased glycogen biosynthetic process, in Liver, Hepatocytes (PMID 30660906)
- bisphenol S results in increased glycogen catabolic process, in Liver (PMID 28946120)
- bisphenol S results in decreased glycolytic process, in Muscles (PMID 28946120)
- bisphenol S affects hatching, in Embryo, Nonmammalian (PMID 30639807)
- bisphenol S results in decreased hatching, in Embryo, Nonmammalian (PMID 28806546, 35595038)
- bisphenol S results in increased hatching, in Embryo, Nonmammalian (PMID 29195089)
- bisphenol S affects head development, in Embryo, Nonmammalian, Head (PMID 36805134)
- bisphenol S results in increased hexokinase activity, in Muscles (PMID 28946120)
- bisphenol S results in increased inflammatory response, in Liver (PMID 30660906)
- bisphenol S affects larval development, in Body Regions (PMID 34358928)
- bisphenol S results in increased larval locomotory behavior, in Embryo, Nonmammalian (PMID 36574878)
- Triiodothyronine affects the reaction [bisphenol S results in increased larval locomotory behavior], in Embryo, Nonmammalian (PMID 36574878)
- bisphenol S results in increased lipid biosynthetic process, in Plasma (PMID 30660906)
- bisphenol S results in increased lipid droplet formation, in Liver, Hepatocytes (PMID 30660906)
- bisphenol S affects lipid metabolic process, in Tissues (PMID 36152365)
- [bisphenol S affects lipid metabolic process] which affects the abundance of Cholesterol, in Tissues (PMID 36152365)
- [bisphenol S affects lipid metabolic process] which affects the abundance of Docosahexaenoic Acids, in Tissues (PMID 36152365)
- [bisphenol S affects lipid metabolic process] which affects the abundance of Eicosapentaenoic Acid, in Tissues (PMID 36152365)
- [bisphenol S affects lipid metabolic process] which affects the abundance of Ethanolamine, in Tissues (PMID 36152365)
- [bisphenol S affects lipid metabolic process] which affects the abundance of glyceryl monostearate, in Tissues (PMID 36152365)
- [bisphenol S affects lipid metabolic process] which affects the abundance of Myristic Acid, in Tissues (PMID 36152365)
- [bisphenol S affects lipid metabolic process] which affects the abundance of Palmitic Acid, in Tissues (PMID 36152365)
- bisphenol S affects lipid oxidation, in Tissues (PMID 36497860)
- [bisphenol S affects lipid oxidation] which results in increased abundance of Malondialdehyde, in Tissues (PMID 36497860)
- bisphenol S results in increased lipid oxidation, in Embryo, Nonmammalian (PMID 29195089)
- [bisphenol S results in increased lipid oxidation] which results in increased abundance of Malondialdehyde, in Embryo, Nonmammalian (PMID 29195089)
- bisphenol S results in decreased locomotion involved in locomotory behavior, in Embryo, Nonmammalian (PMID 30447611)
- bisphenol S results in decreased memory (PMID 34808222)
- Fulvestrant inhibits the reaction [bisphenol S results in decreased memory] (PMID 34808222)
- bisphenol S results in decreased mitochondrion, in Liver, Hepatocytes (PMID 30660906)
- bisphenol S results in increased negative regulation of multicellular organism growth, in Embryo, Nonmammalian (PMID 29195089)
- bisphenol S results in increased negative regulation of multicellular organism growth, in Body Regions (PMID 35595038)
- bisphenol S results in increased negative regulation of organ growth, in Liver (PMID 35595038)
- bisphenol S results in increased negative regulation of organ growth, in Testis (PMID 35595038)
- bisphenol S results in increased negative regulation of ovarian follicle development, in Ovarian Follicle (PMID 35595038)
- bisphenol S results in increased negative regulation of oviposition, in Ovum (PMID 35595038)
- bisphenol S results in increased neurogenesis, in Embryonic Structures, Hypothalamus (PMID 25583509)
- bisphenol S results in increased neurogenesis, in Embryo, Nonmammalian, Neurons (PMID 36805134)
- bisphenol S results in increased neurogenesis, in Embryo, Nonmammalian, Neural Stem Cells (PMID 36805134)
- CYP19A1B protein affects the reaction [bisphenol S results in increased neurogenesis], in Embryonic Structures, Hypothalamus (PMID 25583509)
- bisphenol S affects nitric oxide metabolic process, in Body Regions (PMID 34358928)
- [bisphenol S affects nitric oxide metabolic process] which results in increased abundance of Nitric Oxide, in Body Regions (PMID 34358928)
- bisphenol S results in increased nucleus disassembly, in Liver, Hepatocytes (PMID 30660906)
- bisphenol S results in decreased optokinetic behavior, in Embryo, Nonmammalian (PMID 28892180)
- bisphenol S results in decreased optomotor response, in Embryo, Nonmammalian (PMID 28892180)
- bisphenol S results in increased ovarian follicle atresia, in Ovarian Follicle (PMID 35595038)
- bisphenol S affects phosphate-containing compound metabolic process, in Tissues (PMID 36152365)
- [bisphenol S affects phosphate-containing compound metabolic process] which affects the abundance of phosphoric acid, in Tissues (PMID 36152365)
- bisphenol S affects phosphoenolpyruvate carboxykinase activity, in Liver (PMID 28946120)
- bisphenol S affects phototaxis, in Embryo, Nonmammalian, Eye (PMID 36574878)
- bisphenol S results in increased positive regulation of intracellular estrogen receptor signaling pathway, in Heart (PMID 36195136)
- bisphenol S results in increased positive regulation of nitric oxide biosynthetic process, in Embryo, Nonmammalian (PMID 29195089)
- bisphenol S results in increased positive regulation of reactive oxygen species biosynthetic process, in Embryo, Nonmammalian (PMID 29195089)
- bisphenol S results in increased positive regulation of superoxide dismutase activity, in Embryo, Nonmammalian (PMID 29195089)
- bisphenol S results in decreased pyruvate kinase activity, in Muscles (PMID 28946120)
- bisphenol S inhibits the reaction [Tetradecanoylphorbol Acetate results in increased reactive oxygen species biosynthetic process], in Embryo, Nonmammalian (PMID 28806546)
- bisphenol S affects reactive oxygen species metabolic process, in Body Regions (PMID 34358928)
- [bisphenol S affects reactive oxygen species metabolic process] which results in increased abundance of Reactive Oxygen Species, in Body Regions (PMID 34358928)
- bisphenol S affects regulation of heart rate, in Heart (PMID 35595038)
- bisphenol S affects regulation of organ growth, in Ovary (PMID 35595038)
- bisphenol S affects regulation of steroid hormone secretion, in Plasma (PMID 35595038)
- [bisphenol S affects regulation of steroid hormone secretion] which results in decreased abundance of Testosterone, in Plasma (PMID 35595038)
- [bisphenol S affects regulation of steroid hormone secretion] which results in increased abundance of Estradiol, in Plasma (PMID 35595038)
- bisphenol S results in decreased retina layer formation, in Embryo, Nonmammalian, Retina (PMID 28892180)
- bisphenol S results in decreased retinal pigment epithelium development, in Embryo, Nonmammalian (PMID 30447611)
- bisphenol S affects social behavior, in Embryo, Nonmammalian (PMID 36805134)
- bisphenol S results in decreased social behavior (PMID 34808222)
- Fadrozole inhibits the reaction [bisphenol S results in decreased social behavior] (PMID 34808222)
- bisphenol S results in decreased spermatogenesis, in Testis (PMID 35595038)
- bisphenol S affects superoxide dismutase activity, in Embryo, Nonmammalian (PMID 30447611)
- bisphenol S affects swimming behavior, in Embryo, Nonmammalian (PMID 36805134)
- bisphenol S affects swimming behavior (PMID 36822074)
- bisphenol S results in increased thigmotaxis (PMID 34808222)
- Fadrozole inhibits the reaction [bisphenol S results in increased thigmotaxis] (PMID 34808222)
- bisphenol S affects thyroid hormone generation, in Embryo, Nonmammalian, Eye (PMID 36574878)
- [bisphenol S affects thyroid hormone generation] which results in decreased abundance of Triiodothyronine, in Embryo, Nonmammalian, Eye (PMID 36574878)
- [bisphenol S affects thyroid hormone generation] which results in increased abundance of Thyroxine, in Embryo, Nonmammalian, Eye (PMID 36574878)
- bisphenol S results in increased thyroid hormone generation, in Embryo, Nonmammalian (PMID 30639807)
- [bisphenol S results in increased thyroid hormone generation] which results in increased abundance of Triiodothyronine, in Embryo, Nonmammalian (PMID 30639807)
- bisphenol S results in increased triglyceride biosynthetic process, in Liver (PMID 30660906)
- bisphenol S results in increased vacuole organization, in Embryo, Nonmammalian, Retinal Pigment Epithelium (PMID 28892180)
